SNR84 (SGD:S000028466)
Organism: Saccharomyces cerevisiae S288C
Type: Gene Ontology causal activity model

Annotated activities:
- SNR84 acts in rRNA pseudouridine synthesis [mutant phenotype: PMID 15306656]
- SNR84 has rRNA pseudouridylation guide activity [mutant phenotype: PMID 15306656]
Other statements:
- SNR84 (located in nucleolus) [curator inference: PMID 15306656]
- SNR84 (part of box H/ACA snoRNP complex) [physical interaction: PMID 15923376]